Alkaline phosphatase (UniProt O77579, BMDBP00493, locus 2q45)

Organism: Bos taurus
Type: enzyme
General function: Inorganic ion transport and metabolism

Associated metabolites
Magnesium